Bile acids stimulate D2 expression in brown adipocytes
Cellular and Molecular Basis of Deiodinase-Regulated Thyroid Hormone Signaling. Balázs Gereben, et al. Endocr Rev. 2008 Dec;29(7):898-938. PMC2647704, Figure 11

Bile acids stimulate D2 expression in brown adipocytes. Schematic representation of the bile acid-TGR5–D2 pathway in brown adipocytes. Bile acids in the general circulation derived from the enterohepatic circulation potentially may stimulate TGR5 increasing cAMP, and thus leading to an increase in D2 expression in tissues where both proteins are coexpressed, e.g., BAT and skeletal muscle. This pathway has been shown to increase energy expenditure and protect against diet-induced obesity in mice (). [Reproduced in part with permission from Baxter and Webb: Nature 439:402–403, 2006 ().]
